5-(3-methylphenoxy)-2(1H)-pyrimidinone
Homo sapiens, Comparative Toxicogenomics Database, MeSH C576397

5-(3-methylphenoxy)-2(1H)-pyrimidinone results in increased phosphorylation of protein:
- LYN (PMID 31672514)

Interactions in context:
- Quercetin inhibits the reaction [5-(3-methylphenoxy)-2(1H)-pyrimidinone results in increased phosphorylation of LYN protein] (PMID 31672514)
